Organism: Arabidopsis thaliana
Source: AraCyc 15.0

Reaction steps:
1. UDP-α-D-glucose + 2-cis-abscisate => β-D-glucopyranosyl abscisate + UDP (EC 2.4.1.263)
   enzyme: abscisic acid glucosyltransferase, encoded by UGT73B1 (AT4G34138.1), UGT84B1 (AT2G23260.1), UGT75B2 (AT1G05530.1), UGT75B1 (AT1G05560.1), UGT84B2 (AT2G23250.1); evidence: experimental
   enzyme: abscisate β-glucosyltransferase, encoded by AT3G21790.1, AT2G23210.1, AT4G15550.1, AT3G21760.1, AT4G15260.1; evidence: computational
   enzyme: abscisic acid glucosyltransferase, encoded by AT1G05560.2; evidence: computational
   enzyme: abscisic acid glycosyltransferase, encoded by UGT71B6 (AT3G21780.1); evidence: experimental
   follows step 2
2. β-D-glucopyranosyl abscisate + H2O => 2-cis-abscisate + D-glucopyranose + H+ (EC 3.2.1.175)
   enzyme: abscisic acid glucose ester β-glucosidase, encoded by BG1 (AT1G52400.1); located in endoplasmic reticulum; evidence: experimental, PMID 16990135

Genes (12): UGT73B1, AT3G21790, UGT84B1, UGT75B2, AT2G23210, IAGLU, UGT75B1, UGT84B2, HYR1, AT4G15260, UGT71B6, BGLU18

This is the pathway abscisic acid glucose ester metabolism

Identifier: PWY-5272
Synonyms: abscisic acid inactivation; abscisic acid degradation II; ABA conjugation pathway; abscisic acid conjugation pathway
Pathway class: Abscisic Acid Degradation; Interconversions
Linked pathways: 2-cis-abscisate -> abscisic acid biosynthesis
Expected taxonomic range: Embryophyta
Evidence: author statement, experimental
References: PMID 15862093, 12114582

Summary:
General Information: The plant hormone abscisic acid (ABA) is involved in the regulation of several crucial physiological and developmental processes in plants, as well as in the adaptative responses to environmental stresses. The regulation of these processes hinges on the size of the bioactive ABA pool. This pool is thought to be maintained through a finely tuned equilibrium between ABA biosynthesis and catabolism. Among the ABA catabolic pathways, the 8'-hydroxylation pathway leading to the formation of phaseic acid (PA) appears to be the major regulation point. Another important ABA catabolic route operates through the conjugation of ABA (or its hydroxylated derivatives such as PA) with glucose. One of the most widespread conjugates is β-D-glucopyranosyl abscisate (ABA-GE) [PMID 16662451]. ABA conjugates are thought to be physiologically inactive and to accumulate in vacuoles as the plant matures [PMID 16664479]. Recently, however, ABA-GE was postulated to be involved in the long-distance transport of ABA through the vascular system [PMID 11741037].

About this pathway: The glucosylation of ABA to form ABA-GE has been shown to be catalyzed by a number of glucosyltransferases from Adzuki bean and Arabidopsis thaliana [PMID 12114582]. These enzymes require UDP-glucose as substrate for the reaction. They tend to be able to use a variety of substrates such as indole-3-acetate or trans-cinnamate. The existence of a β-glucosidase able to catalyze the release of ABA from ABA-GE has been reported in crude extracts of barley leaves, more specifically in the intercellular washing fluid [PMID 10948220].
